MetaCyc pathway: geranyl β-primeveroside biosynthesis

2 reactions in ModelSEED biochemistry, ordered through shared intermediates.

1. rxn44256 | unnamed reaction | UDP-glucose + Geraniol <=> UDP + H+ + geranyl beta-D-glucopyranoside | dG'0 -3.0 +/- 0.6 kcal/mol (eQuilibrator)
2. rxn40942 | geranyl beta-D-glucopyranoside 6-O-xylosyltransferase | UDP-xylose + geranyl beta-D-glucopyranoside <=> UDP + H+ + geranyl 6-O-beta-D-xylopyranosyl-beta-D-glucopyranoside | dG'0 -3.8 +/- 0.5 kcal/mol (eQuilibrator)

Classes: Monoterpenoid Biosynthesis; Terpenoid Biosynthesis; Secondary Metabolite Biosynthesis